Equation: salicylate + NADH + O2 + 2 H(+) = catechol + CO2 + NAD(+) + H2O
Left side:
- salicylate: CHEBI:30762; formula C7H5O3, charge -1; SMILES O=C([O-])c1ccccc1O
- NADH [NADH(2−)]: CHEBI:57945; formula C21H27N7O14P2, charge -2; SMILES NC(=O)C1=CN([C@@H]2O[C@H](COP(=O)([O-])OP(=O)([O-])OC[C@H]3O[C@@H](n4cnc5c(N)ncnc54)[C@H](O)[C@@H]3O)[C@@H](O)[C@H]2O)C=CC1
- O2 [dioxygen]: CHEBI:15379; formula O2, charge 0; SMILES O=O
- 2 x H(+) [hydron]: CHEBI:15378; formula H, charge 1; SMILES [H+]
Right side:
- catechol: CHEBI:18135; formula C6H6O2, charge 0; SMILES Oc1ccccc1O
- CO2 [carbon dioxide]: CHEBI:16526; formula CO2, charge 0; SMILES O=C=O
- NAD(+) [NAD(1−)]: CHEBI:57540; formula C21H26N7O14P2, charge -1; SMILES NC(=O)c1ccc[n+]([C@@H]2O[C@H](COP(=O)([O-])OP(=O)([O-])OC[C@H]3O[C@@H](n4cnc5c(N)ncnc54)[C@H](O)[C@@H]3O)[C@@H](O)[C@H]2O)c1
- H2O [water]: CHEBI:15377; formula H2O, charge 0; SMILES O
Reaction SMILES (left to right): O=C([O-])C1=C(O)C=CC=C1.NC(=O)C1=CN([C@@H]2O[C@H](COP(=O)([O-])OP(=O)([O-])OC[C@H]3O[C@@H](N4C=NC5=C4N=CN=C5N)[C@H](O)[C@@H]3O)[C@@H](O)[C@H]2O)C=CC1.O=O.[H+].[H+]>>OC1=C(O)C=CC=C1.O=C=O.NC(=O)C1=CC=C[N+]([C@@H]2O[C@H](COP(=O)([O-])OP(=O)([O-])OC[C@H]3O[C@@H](N4C=NC5=C4N=CN=C5N)[C@H](O)[C@@H]3O)[C@@H](O)[C@H]2O)=C1.[H]O[H]
Status: approved, chemically balanced.

Enzymes curated in Swiss-Prot (2 proteins, 1 organisms):
- Pseudomonas putida (Arthrobacter siderocapsulatus): nahG (P23262); nahG (Q53552)

Literature: PMID:17172348, PMID:15328121

Enzyme classification: EC 1.14.13.1, salicylate 1-monooxygenase
Gene Ontology function: GO:0018658 salicylate 1-monooxygenase activity
Cross-references: MetaCyc SALICYLATE-1-MONOOXYGENASE-RXN; KEGG R00818
Rhea entry RHEA:11004.
